PROKR2 (Homo sapiens): relations recorded in Comparative Toxicogenomics Database
Pathway Commons computed the links between genes from records about chemicals. Many just mean that two genes share a chemical or a treatment in the cited papers.

PROKR2 is affected by CGP 52608 [PMID 28238834]; Resveratrol [PMID 23557933]; S-(1,2-dichlorovinyl)-L-cysteine [PMID 35811015]; arsenite(3-) [PMID 23974009]; benzo[a]pyrene [PMID 27901495]; diazinon [PMID 22964155]; disodium selenite [PMID 18175754]; folic acid [PMID 21867686]; sodium arsenite [PMID 34032870]; valproic acid [PMID 29154799].
PROKR2 is in a complex with RORA.